The Annexin (Annexin) Family (TC 1.A.31)
========================================

Transporter Classification Database family. Class 1: Channels/Pores; subclass 1.A: α-Type Channels. 9 transport systems.

1.A.31.1.1  Annexin X Animals, plants, fungi, eukaryotic protists Annexin X of Drosophila melanogaster
  Substrates: ion
  Protein: AnxB10 (P22465) - Annexin B10 - Drosophila melanogaster (Fruit fly) - Endoplasmic reticulum membrane / Multi-pass membrane protein
  PMIDs: 2141610, 7710691, 10731132, 12537572, 12537569
  Pfam: PF00191

1.A.31.1.2  Annexin VIAnimals, plants, fungi, eukaryotic protistsAnnexin VI of Homo sapiens (673 aas; P08133)
  Substrates: ion
  Protein: ANXA6 (P08133) - Annexin A6 - Homo sapiens (Human) - Cytoplasm
  Structures: 1M9I
  OMIM: 114070
  PMIDs: 3258820, 2963335, 2528541, 14702039, 15489334, 2139657, 15242332, 17081065, 18083107, 19690332, 19608861, 8709144
  Pfam: PF00191

1.A.31.1.3  Annexin A1 (McNeil et al., 2006)
  Example: Annexin A1 of Homo sapiens (346 aas; P04083) [Animals, plants, fungi, eukaryotic protists]
  Substrates: ion
  Protein: ANXA1 (P04083) - Annexin A1 - Homo sapiens (Human) - Nucleus
  Structures: 1AIN, 1BO9, 1QLS, 5VFW
  OMIM: 151690
  PMIDs: 2936963, 1832554, 8425544, 15489334, 2457390, 3303336, 2532504, 15485879, 15592455, 17081983, 18083107, 19534553, 19608861, 8453382, 9915835
  Pfam: PF00191

1.A.31.1.4  Annexin 2 (forms a tetrameric complex with the S100A10 protein and binds the C-terminus of the AHNAK protein via the N-terminus of annexin 2 (De Seranno et al., 2006)
  Example: Annexin 2 of Homo sapiens (5890 aas; Q09666) [Animals]
  Substrates: ion
  Protein: ANXA2 (P07355) - Annexin A2 - Homo sapiens (Human)
  Structures: 1W7B, 1XJL, 2HYU, 2HYV, 2HYW, 4DRW, 4FTG, 4HRH, 5LPU, 5LPX, 5LQ0, 5LQ2, 5N7D, 5N7F, 5N7G, 6T58, 6TWQ, 6TWU, 6TWX, 6TWY

1.A.31.1.5  Non-selective cation channel-forming annexin 1 of 313 aas, Ann1 (Kodavali et al. 2013).
  Substrates: cation
  Protein: O65848 - Annexin - Medicago truncatula (Barrel medic)

1.A.31.1.6  Annexxin of 369 aas. Schistosomiasis, a major parasitic disease of humans, is second only to malaria in its global impact. The disease is caused by digenean trematodes that infest the vasculature of their human hosts. These flukes are limited externally by a body wall composed of a syncytial epithelium, the apical surface membrane, a parasitism-adapted dual membrane complex. Annexins are important for the stability of this apical membrane system. Leow et al. 2013 presented the first structural and immunobiochemical characterization of an annexin from Schistosoma mansoni. The crystal structures of annexin B22 (4MDV and 4MDU) in the apo and Ca2+ bound forms confirmed the presence of the previously predicted α-helical segment in the II/III linker and revealed a covalently linked head-to-head dimer. The dimeric arrangement revealed a non-canonical membrane binding site and a probable binding groove opposite the binding site. Annexin B22 expression correlated with life stages of the parasite that possess the syncytial tegument layer, and ultrastructural localization by immuno-electron microscopy confirmed the occurrence of annexins in the tegument of S. mansoni.
  Substrates: calcium(2+)
  Protein: Smp_074150 (C4QH88) - Annexin B22 - Schistosoma mansoni (Blood fluke)
  Structures: 4MDU, 4MDV

1.A.31.1.7  Annexin A5 of 320 aas. Annexin A5 (ANXA5), a Ca2+ and phospholipid binding protein, interacts with the N-terminal leucine-rich repeats of polycystin-1 (TC# 1.A.5.1.2). This interaction is direct and specific, and involves a conserved sequence of the ANXA5 N-terminal domain (Markoff et al. 2007).
  Substrates: calcium(2+), phospholipid
  Protein: ANXA5 (P08758) - Annexin A5 - Homo sapiens (Human)
  Structures: 1ANW, 1ANX, 1AVH, 1AVR, 1HAK, 1HVD, 1HVE, 1HVF, 1HVG, 1SAV, 2XO2, 2XO3, 6K22, 6K25

1.A.31.1.8  Annexin D1 (Anx23; Ann1; AnnAT1; AtoxY; Oxy5) of 317 aas. It has a peroxidase activity and may act to counteract oxidative stress (Gorecka et al. 2005). May also mediate regulated, targeted secretion of Golgi-derived vesicles during seedling development (Clark et al. 2005). Can transport Ca2+ (Demidchik et al. 2018).
  Substrates: calcium ion
  Protein: ANN1 (Q9SYT0) - Annexin D1 - Arabidopsis thaliana (Mouse-ear cress) - Cytoplasm
  Structures: 1YCN, 2Q4C

1.A.31.1.9  Annexin XII, Annexin 12, Annexin-12, AnnexinB12 of 316 aas. It is a calcium- and phospholipid-binding protein, phosphorylated by PKC. The x-ray structure of the heximer has been solved (Luecke et al. 1995). A reversible transition occurs between the surface trimer and membrane-inserted monomer (Ladokhin and Haigler 2005).
  Protein: ANXB12 (P26256) - Annexin-B12 - Hydra vulgaris (Hydra) (Hydra attenuata)
  Structures: 1AEI, 1DM5